COQ5, coenzyme Q5 homolog, methyltransferase (S. cerevisiae) (Homo sapiens)
============================================================

Lipid-related gene in the LIPID MAPS Proteome Database (LMP005934). Gene ID 84274. UniProt Q5HYK3.

Synonyms: -
Alternate names: 2-methoxy-6-polyprenyl-1,4-benzoquinol methylase, mitochondrial; ubiquinone biosynthesis methyltransferase COQ5, mitochondrial
Map Location: 12q24.31
EC Number: 2.1.1.201
Catalytic Activity: S-adenosyl-L-methionine + 2-methoxy-6-all- trans-polyprenyl-1,4-benzoquinol = S-adenosyl-L-homocysteine + 6- methoxy-3-methyl-2-all-trans-polyprenyl-1,4-benzoquinol.
Function: Methyltransferase required for the conversion of 2- polyprenyl-6-methoxy-1,4-benzoquinol (DDMQH2) to 2-polyprenyl-3- methyl-6-methoxy-1,4-benzoquinol (DMQH2).
Pathway: Cofactor biosynthesis; ubiquinone biosynthesis.
Similarity: Belongs to the class I-like SAM-binding methyltransferase superfamily. UbiE family.
Subcellular Location: Mitochondrion .
KEGG pathways: Metabolic pathways; Ubiquinone and other terpenoid-quinone biosynthesis
Reactome pathways: Ubiquinol biosynthesis
GO function: methyltransferase activity (IEA)
GO process: small molecule metabolic process (TAS); ubiquinone biosynthetic process (TAS)
GO component: mitochondrion (IEA)
Domains: S-adenosyl-L-methionine-dependent methyltransferase; UbiE/COQ5 methyltransferase; UbiE/COQ5 methyltransferase, conserved site